MNXR134872: 10-methyl-dodecanoyl-ACP:malonyl-[acyl-carrier-protein] C-acyltransferase (decarboxylating)

Reaction: CO2 + ACP + 12-methyl-3-oxo-tetra-decanoyl-ACP = Malonyl-acyl-carrierprotein- + 10-methyl-dodecanoyl-ACP
Not balanced or not checked.
EC numbers: 2.3.1.0

The same reaction in each source database:
- ModelSEED rxn05375 (10-methyl-dodecanoyl-ACP:malonyl-[acyl-carrier-protein] C-acyltransferase (decarboxylating)): Malonyl-acyl-carrierprotein- + 10-methyl-dodecanoyl-ACP = CO2 + ACP + 12-methyl-3-oxo-tetra-decanoyl-ACP
